Glycerol degradation via glycerol kinase pathway in Gloeobacter violaceus (strain ATCC 29082 / PCC 7421)

Class: Polyol metabolism

Sub-pathway: sn-glycerol 3-phosphate from glycerol
Step 1 of 1: Glycerol kinase, gene glpK (gll1751), UniProt Q7NJT1, EC 2.7.1.30
  glycerol + ATP = sn-glycerol 3-phosphate + ADP + H(+) [RHEA:21644]
  Regulation: Inhibited by fructose 1,6-bisphosphate (FBP).
  Evidence for the pathway: by sequence model
